N-formylmaleamate deformylase
Rhea reaction RHEA:30843

Enzyme classification: EC 3.5.1.106, N-formylmaleamate deformylase
Equation: N-formylmaleamate + H2O = maleamate + formate + H(+)
Participants:
- N-formylmaleamate: CHEBI:59911; formula C5H4NO4, charge -1; SMILES O=CNC(=O)/C=C\C(=O)[O-]
- H2O [water]: CHEBI:15377; formula H2O, charge 0; SMILES O
- maleamate: CHEBI:16146; formula C4H4NO3, charge -1; SMILES NC(=O)/C=C\C(=O)[O-]
- formate: CHEBI:15740; formula CHO2, charge -1; SMILES O=C[O-]
- H(+) [hydron]: CHEBI:15378; formula H, charge 1; SMILES [H+]
Reaction SMILES (left to right): O=CNC(=O)/C=C\C(=O)[O-].[H]O[H]>>NC(=O)/C=C\C(=O)[O-].[H]C(=O)[O-].[H+]
Status: approved, chemically balanced.
Cross-references: MetaCyc RXN-11318; KEGG R09126

Enzymes curated in Swiss-Prot (1 proteins, 1 organisms):
- Pseudomonas putida (strain ATCC 47054 / DSM 6125 / CFBP 8728 / NCIMB 11950 / KT2440): nicD, N-formylmaleamate deformylase (Q88FY3; experimental; PMID:18678916)

Literature: PMID:18678916
